Enzyme: 2'-deoxymugineic-acid 2'-dioxygenase
EC 1.14.11.24
Class: Oxidoreductases > Acting on paired donors, with incorporation or reduction of molecular oxygen > With 2-oxoglutarate as one donor, and incorporation of one atom of oxygen into each donor
Systematic name: 2'-deoxymugineic acid,2-oxoglutarate:oxygen oxidoreductase (2-hydroxylating)
Also called: IDS3

Reaction:
  2'-deoxymugineic acid + 2-oxoglutarate + O2 = mugineic acid + succinate + CO2

Reactions in KEGG:
  3-Epihydroxy-2'-deoxymugineic acid + 2-Oxoglutarate + Oxygen <=> 3-Epihydroxymugineic acid + Succinate + CO2 (R12826)
  2'-Deoxymugineic acid + 2-Oxoglutarate + Oxygen <=> Mugineic acid + Succinate + CO2 (R07185)

Substrates:
  2'-deoxymugineic acid; 2-oxoglutarate; O2

Products:
  mugineic acid; succinate; CO2

Pathways:
  Biosynthesis of various plant secondary metabolites (map00999)
  Metabolic pathways (map01100)
  Biosynthesis of secondary metabolites (map01110)

Comment:
  Requires iron(II). It is also likely that this enzyme can catalyse the hydroxylation of 3-epihydroxy-2'-deoxymugineic acid to form 3-epihydroxymugineic acid.

Orthologs:
  2'-deoxymugineic-acid 2'-dioxygenase / mugineic-acid 3-dioxygenase (IDS3_2, K18054)

History:
  EC 1.14.11.24 created 2005

References:
  Nakanishi H et al. Two dioxygenase genes, Ids3 and Ids2, from Hordeum vulgare are involved in the biosynthesis of mugineic acid family phytosiderophores. Plant Mol Biol 44:199-207 (2000) PMID:11117263
  Kobayashi T et al. In vivo evidence that Ids3 from Hordeum vulgare encodes a dioxygenase that converts 2'-deoxymugineic acid to mugineic acid in transgenic rice. Planta 212:864-71 (2001) PMID:11346963
